cucurbit(7)uril
Mus musculus, Comparative Toxicogenomics Database, MeSH C456276

Interactions in context:
- [[1-(4-hydroxyiminomethylpyridinium)-3-(carbamoylpyridinium) propane dibromide co-treated with cucurbit(7)uril] co-treated with Atropine] inhibits the reaction [Sarin results in decreased activity of ACHE protein] (PMID 31794810)
